Left side:
- (11R,12S)-epoxy-(5Z,8Z,14Z)-eicosatrienoate [(11R,12S)-EET(1−)]: CHEBI:131970; formula C20H31O3, charge -1; SMILES CCCCC/C=C\C[C@@H]1O[C@@H]1C/C=C\C/C=C\CCCC(=O)[O-]
- H2O [water]: CHEBI:15377; formula H2O, charge 0; SMILES O
Right side:
- (11R,12R)-dihydroxy-(5Z,8Z,14Z)-eicosatrienoate [(5Z,8Z,11R,12R,14Z)-11,12-dihydroxyicosatrienoate]: CHEBI:138004; formula C20H33O4, charge -1; SMILES CCCCC/C=C\C[C@@H](O)[C@H](O)C/C=C\C/C=C\CCCC(=O)[O-]
Reaction SMILES (left to right): CCCCC/C=C\C[C@@H]1O[C@@H]1C/C=C\C/C=C\CCCC(=O)[O-].[H]O[H]>>CCCCC/C=C\C[C@@H](O)[C@H](O)C/C=C\C/C=C\CCCC(=O)[O-]
Status: approved, chemically balanced.

Enzymes curated in Swiss-Prot (3 proteins, 3 organisms):
- Mus musculus (Mouse): Ephx2, Bifunctional epoxide hydrolase 2 (P34914; physiological direction left-to-right; experimental; PMID:7840649)
- Homo sapiens (Human): EPHX2, Bifunctional epoxide hydrolase 2 (P34913; physiological direction left-to-right; by similarity)
- Rattus norvegicus (Rat): Ephx2, Bifunctional epoxide hydrolase 2 (P80299; physiological direction left-to-right; by similarity)

Literature: PMID:7840649

These participants make up RHEA:54000: (11R,12S)-epoxy-(5Z,8Z,14Z)-eicosatrienoate + H2O = (11R,12R)-dihydroxy-(5Z,8Z,14Z)-eicosatrienoate
Gene Ontology function: GO:0004301 epoxide hydrolase activity
Specific form of: 11,12-epoxy-(5Z,8Z,14Z)-eicosatrienoate + H2O = 11,12-dihydroxy-(5Z,8Z,14Z)-eicosatrienoate (RHEA:44044)
